SCO3217 regulon
Streptomyces coelicolor A3(2), Abasy Atlas

Activated targets (3):
- SCO3229, 4-hydroxyphenylpyruvic acid dioxygenase: weak evidence
- SCO3228, glycolate oxidase: weak evidence
- SCO3227, aminotransferase: weak evidence
